Human Symbiont Bacteroides thetaiotaomicron Synthesizes 2-Keto-3-deoxy-D-glycero-D-galacto-nononic Acid (KDN)
Human Symbiont Bacteroides thetaiotaomicron Synthesizes 2-Keto-3-deoxy-D-glycero-D-galacto-nononic Acid (KDN). Liangbing Wang, et al. Chem Biol. ;15(9):893-897. PMC4425688, F3

The E. coli CMP-Neu5NAc biosynthetic pathway (A), the B. thetaiotaomicron biosynthetic pathway (B), and the human CMP-Neu5NAc biosynthetic pathway (C).
